1-octadecanoyl-2-(9Z-octadecenoyl)-sn-glycerol (cpd40591) in ModelSEED biochemistry

formula C39H74O5, charge 0; SMILES CCCCCCCC/C=C\CCCCCCCC(=O)O[C@@H](CO)COC(=O)CCCCCCCCCCCCCCCCC; InChIKey SAEPUUXWQQNLGN-LVVMQYBKSA-N

Synonyms: (2S)-1-hydroxy-3-(octadecanoyloxy)propan-2-yl (9Z)-octadec-9-enoate; DG (18:0/18:1(n-9)/0:0)

ChEBI 75468

Formed in:
- strcoa + 2-mono-C18:1 <=> CoA + 1-octadecanoyl-2-(9Z-octadecenoyl)-sn-glycerol (rxn50754)
- H2O + 1-stearoyl-2-oleoyl-sn-glycerol 3-phosphate => Phosphate + 1-octadecanoyl-2-(9Z-octadecenoyl)-sn-glycerol (rxn51696)
Consumed in:
- ATP + 1-octadecanoyl-2-(9Z-octadecenoyl)-sn-glycerol <=> ADP + H+ + 1-stearoyl-2-oleoyl-sn-glycerol 3-phosphate (rxn51729)